syringic acid
Equus caballus, Comparative Toxicogenomics Database, MeSH C001945

Effects on cell and tissue processes:
- syringic acid inhibits the reaction [Tetradecanoylphorbol Acetate results in increased reactive oxygen species metabolic process], in Neutrophils (PMID 24060682)
